PEG10 (paternally expressed 10)
Homo sapiens, CollecTRI2

Regulator class: other regulator or complex
Content: signed links from curated resources and from text mining of abstracts (ExTRI2); counts in brackets are statements of an increase or a decrease

Targets with no sign in the literature, given a positive sign by the database's default rules (1):
- ALDOA (aldolase, fructose-bisphosphate A): TFactS
